Text mining of the figure suggests these Homo sapiens genes: GAA, COCH, PTS

Caption: Proposed biosynthetic pathway to the synthesis of xanthanolides. GAO, germacrene A oxidase; COS, costunolide synthase; PTS, parthenolide synthase; GAA, germacrene A acid; STL, sesquiterpene lactone. Germacrene A is successively oxidized by the GAO at its C12 methyl group to yield GAA. GAA then can be hydrolyzed by a P450 at its C6 position for the biosynthesis of C6–C7 STLs, e.g., costunolide and parthenolide, or at its C8 position for the formation of C7–C8 end STLs, e.g., xanthanolides such as xanthatin and xanthumin. From our knowledge of the structures of xanthanolides, the biosynthetic steps from GAA to xanthanolides may involve cytochrome P450s, dehydrogenases and acetyltransferases. The pathway steps indicated by solid lines are supported by previous research, while indicated by dotted lines are proposed by this study.
Paper: Comparative Transcriptome Analysis Identifies Putative Genes Involved in the Biosynthesis of Xanthanolides in Xanthium strumarium L. Yuanjun Li, et al. Front Plant Sci. 2016;7:1317. PMC5003840, F1
Pathway figure: Proposed biosynthetic pathway to the synthesis of xanthanolides
